CPLX0-7669 (cpd29126) in ModelSEED biochemistry

Consumed in:
- L-Lysine + CPLX0-7669 <=> CPLX0-7670 (rxn28705)
- L-Arginine + CPLX0-7669 <=> CPLX0-7671 (rxn28706)